Regulator: NFKB (part 7 of 7)
Species: Homo sapiens
Database: CollecTRI2
Regulator class: DNA-binding transcription factor
Content: signed links from curated resources and from text mining of abstracts (ExTRI2); counts in brackets are statements of an increase or a decrease

Repressed targets, continued:
- NPHS2: ExTRI2 (1 up, 1 down); PMID 31638199, 29115406
- NPNT: ExTRI2 (0 up, 2 down); PMID 21689636
- NQO1: ExTRI2, HTRI, DoRothEA_A (4 up, 9 down); PMID 9058597, 7857313, 18752316, 37638286, 26360102, 33565572, 25585822, 36699607 and 4 more
- NR1D1: ExTRI2 (0 up, 3 down); PMID 24252172, 33676046, 33055157
- NR1D2: ExTRI2; PMID 30366905
- NR1H3: ExTRI2 (1 up, 1 down); PMID 25475966, 25064633
- NR1H4: ExTRI2; PMID 26292095
- NR1I2: ExTRI2, GEREDB (0 up, 9 down); PMID 16608838, 19505191, 34217990, 30848264, 31490979, 18334180, 35280431, 31280915 and 2 more
- NR1I3: ExTRI2 (0 up, 2 down); PMID 34217990, 15382119, 18334180
- NR3C1: ExTRI2, NTNU Curated (5 up, 7 down); PMID 10935546, 35028860, 11381138, 31182584, 9792627, 36811108, 20153803, 19906234 and 2 more
- NR5A1: ExTRI2 (1 up, 1 down); PMID 12917325
- NR5A2: ExTRI2; PMID 34310734, 37173326
- NRP1: ExTRI2 (1 up, 3 down); PMID 35064377, 32664340, 16289960
- NSD1: ExTRI2; PMID 25611383
- OCLN: ExTRI2 (8 up, 10 down); PMID 32835592, 32795848, 11432982, 33324396, 22135309, 21480332, 19128033, 34085161 and 13 more
- OGN: ExTRI2 (1 up, 1 down); PMID 27721232, 26885118, 32922434, 12221085
- OPRK1: ExTRI2; PMID 32454946
- OPRM1 (opioid receptor mu 1): ExTRI2, TRRUST (2 up, 1 down); PMID 18523482, 23485395, 16299031
- OSR1: ExTRI2; PMID 37642735
- OTUB2: ExTRI2; PMID 32003539
- OTUD1: ExTRI2 (1 up, 1 down); PMID 29734366, 35280681
- OTUD7B: ExTRI2 (1 up, 1 down); PMID 25907801, 32748687, 26928365
- OVOL2: ExTRI2; PMID 35346238
- P4HA1: ExTRI2 (0 up, 2 down); PMID 27120457
- P4HB: ExTRI2; PMID 30968152
- PADI4: ExTRI2, NTNU Curated (1 up, 4 down); PMID 24140127, 24198657
- PAGR1: ExTRI2; PMID 23297421, 9336467
- PARD3: ExTRI2; PMID 24244864
- PARP10: ExTRI2; PMID 32060423
- PAX2: ExTRI2 (1 up, 1 down); PMID 22677559, 23437124
- PCK1 (phosphoenolpyruvate carboxykinase 1): ExTRI2, NTNU Curated (0 up, 6 down); PMID 20137375, 10913132, 21406501
- PCK2: ExTRI2, TRRUST, SIGNOR, GEREDB, DoRothEA_A (0 up, 11 down); PMID 20137375, 10913132, 36358633
- PCYT1A: ExTRI2 (0 up, 2 down); PMID 20661636
- PCYT2 (phosphate cytidylyltransferase 2, ethanolamine): ExTRI2, TRRUST (1 up, 2 down); PMID 18583706, 36379282
- PDCD4: ExTRI2, GOA (5 up, 7 down); PMID 24676391, 24237305, 23597671, 34613548, 31974197, 31042008, 34249905, 27533779 and 5 more
- PDE3B: ExTRI2 (0 up, 2 down); PMID 26038580
- PDK4: ExTRI2, TRRUST (0 up, 8 down); PMID 21625432, 37695914
- PDPN: ExTRI2 (1 up, 2 down); PMID 31270434, 28122639, 21939555
- PDZK1: ExTRI2; PMID 30632646
- PEBP1: ExTRI2 (2 up, 10 down); PMID 20370618, 34945007, 19633685, 19843864, 22224671, 18477483, 24655025, 20933602 and 4 more
- PGR: ExTRI2, TRRUST, DoRothEA_A (3 up, 4 down); PMID 8626413, 16339279, 27500900
- PHEX (phosphate regulating endopeptidase X-linked): ExTRI2, NTNU Curated (0 up, 4 down); PMID 20817730, 30440055
- PHLDA1 (pleckstrin homology like domain family A member 1): ExTRI2 (4 up, 1 down); PMID 24954507
- PHLPP2: ExTRI2; PMID 34394827
- PIAS1: ExTRI2 (1 up, 1 down); PMID 31784083, 28276104
- PINX1: ExTRI2 (0 up, 3 down); PMID 29017500, 31027734
- PKHD1: ExTRI2; PMID 21300060
- PLAT: ExTRI2 (2 up, 4 down); PMID 16879221, 18502475, 15207722, 15254653
- PLP1: ExTRI2; PMID 23880092
- PON2 (paraoxonase 2): ExTRI2 (2 up, 2 down); PMID 19401157, 36249275
- PPARA: ExTRI2, TRRUST, TFactS, NTNU Curated, DoRothEA_A (3 up, 10 down); PMID 10542237, 20054868, 23141142, 11792699, 12882972, 24451878, 16778793, 23168409 and 3 more
- PPARD: ExTRI2, TRRUST, TFactS, DoRothEA_A (1 up, 5 down); PMID 14708613, 18037904, 21625432, 22683888, 29416623
- PPARG: ExTRI2, NTNU Curated (8 up, 19 down); PMID 12732648, 31953228, 16155293, 14646597, 38201894, 18422969, 22056382, 30530769 and 19 more
- PPARGC1A: ExTRI2 (5 up, 19 down); PMID 23563317, 19038972, 17003343, 37237941, 27616627, 21625432, 23342071, 26535995 and 12 more
- PPIG: ExTRI2, TRRUST; PMID 19928584, 19505191
- PPM1A: ExTRI2; PMID 19723087
- PPP2CB: ExTRI2 (0 up, 4 down); PMID 26761431
- PPP3CC: ExTRI2; PMID 37660994
- PPP6C: ExTRI2; PMID 26138368
- PRDX1: ExTRI2 (2 up, 2 down); PMID 18070609, 24904997, 19941984, 25162226
- PRDX4: ExTRI2; PMID 30968152
- PRDX6 (peroxiredoxin 6): ExTRI2 (0 up, 6 down); PMID 27554973, 17382207, 26647763, 23364261, 21472329, 19553668
- PRKCE: ExTRI2; PMID 21196337, 23457043, 24603988
- PRKN (parkin RBR E3 ubiquitin protein ligase): NTNU Curated; PMID 21858193
- PROCR: ExTRI2 (1 up, 1 down); PMID 19620400, 28538400
- PRSS50: ExTRI2; PMID 25399078
- PRX: ExTRI2; PMID 21472329
- PSD4: ExTRI2 (0 up, 2 down); PMID 33932127
- PSEN1: ExTRI2 (1 up, 2 down); PMID 25667085, 29352484, 22654105
- PSEN2: ExTRI2; PMID 22654105, 27177724
- PSENEN: ExTRI2 (0 up, 3 down); PMID 29899688, 22654105
- PTEN: ExTRI2, TRRUST, NTNU Curated (26 up, 35 down); PMID 17334236, 19940030, 14729949, 31896494, 30977354, 28823542, 19047050, 22509484 and 33 more
- PTGER4: ExTRI2, TRRUST (1 up, 1 down); PMID 23300802, 31247335
- PTGIS: ExTRI2; PMID 36327673
- PTPN6: ExTRI2, TRRUST (1 up, 2 down); PMID 18948549, 32343611, 17540846, 18292540
- PVALB: ExTRI2; PMID 21378588
- PXN: ExTRI2 (1 up, 1 down); PMID 25873394, 26940200
- QKI: ExTRI2 (0 up, 2 down); PMID 29240254
- RAF1: ExTRI2; PMID 19723087, 25607597
- RASSF1: ExTRI2 (0 up, 2 down); PMID 17099724, 25628919
- RASSF6: ExTRI2; PMID 23363221
- RBM24 (RNA binding motif protein 24): ExTRI2; PMID 34558639
- RBP4: ExTRI2; PMID 23460908
- RECK: ExTRI2 (0 up, 3 down); PMID 31862399, 26026961, 37830075
- RETN: ExTRI2 (1 up, 1 down); PMID 15578112, 21979391, 19275676
- RGS10: ExTRI2 (0 up, 3 down); PMID 34339853
- RHO: ExTRI2 (1 up, 1 down); PMID 31935734, 25048039
- RND3: ExTRI2 (0 up, 3 down); PMID 30009823
- RNF11: ExTRI2; PMID 22684508
- RNF146: ExTRI2; PMID 28287403
- RNF187: ExTRI2 (1 up, 1 down); PMID 27259582
- RNGTT: ExTRI2; PMID 21237253
- RUNX2: ExTRI2 (7 up, 9 down); PMID 35795373, 25498523, 20573686, 33318875, 31487049, 29434762, 26208651, 19414075 and 11 more
- RXRA: ExTRI2 (2 up, 1 down); PMID 26898458, 18334180
- S1PR2: ExTRI2; PMID 29458005
- SATB2: ExTRI2 (0 up, 3 down); PMID 29435145
- SCN5A (sodium voltage-gated channel alpha subunit 5): ExTRI2; PMID 33911193
- SCNN1G: ExTRI2 (0 up, 2 down); PMID 27522653
- SCX: ExTRI2; PMID 30825206
- SERPINA3: ExTRI2, TRRUST, TFactS, DoRothEA_A (1 up, 4 down); PMID 11027208, 8863511, 11466367
- SERPINB5: ExTRI2 (1 up, 1 down); PMID 22780967, 19728335, 21856005, 17458898, 22042369
- SFTPD: ExTRI2; PMID 32057894, 25919455
- SH2D1A: ExTRI2 (1 up, 2 down); PMID 18832568, 17627615, 16002423
- SHBG: ExTRI2; PMID 22301786
- SIGIRR: ExTRI2 (1 up, 1 down); PMID 33945104, 31812341
- SIM2: ExTRI2 (0 up, 2 down); PMID 31783895
- SIRT1: ExTRI2, HTRI, TRRUST, DoRothEA_A (10 up, 22 down); PMID 20617556, 23870485, 25311745, 22683888, 32852406, 31023999, 33785094, 29328070 and 21 more
- SIRT3: ExTRI2 (1 up, 1 down); PMID 37820280, 26141949
- SLC12A5: ExTRI2; PMID 27818163
- SLC18A3: ExTRI2; PMID 34354132
- SLC22A2: ExTRI2 (0 up, 2 down); PMID 35059420
- SLC23A1: ExTRI2 (0 up, 3 down); PMID 30285481, 29631379
- SLC25A4: ExTRI2 (0 up, 3 down); PMID 28317877, 12738797, 17761891
- SLC25A5: ExTRI2 (0 up, 3 down); PMID 35530146
- SLC26A3: ExTRI2 (0 up, 4 down); PMID 37573425, 28823863
- SLC28A1: ExTRI2; PMID 22580602
- SLC29A2: ExTRI2; PMID 23590299
- SLC2A4: ExTRI2 (3 up, 11 down); PMID 16024167, 23462193, 25123536, 33850540, 31618665, 25834641, 26453063, 22735681 and 2 more
- SLC6A2 (solute carrier family 6 member 2): ExTRI2; PMID 22407736
- SLC9A2 (solute carrier family 9 member A2): ExTRI2, TRRUST (0 up, 3 down); PMID 11254504, 20722069
- SLCO1A2: ExTRI2 (0 up, 3 down); PMID 29549185
- SLPI: ExTRI2 (0 up, 2 down); PMID 11279141, 25056659
- SMAD1 (SMAD family member 1): ExTRI2; PMID 20006586
- SMG1: ExTRI2; PMID 21627972
- SMN1: ExTRI2 (1 up, 1 down); PMID 28808928, 36619669
- SMOC2: ExTRI2 (1 up, 1 down); PMID 25915847, 33835671
- SMURF2: ExTRI2 (1 up, 2 down); PMID 27105133, 23690607, 22330342, 32391436
- SOCS1: ExTRI2 (7 up, 7 down); PMID 21593151, 36832783, 30075008, 34986898, 29079998, 21806946, 32614806, 31208297 and 5 more
- SOX18: ExTRI2 (0 up, 10 down); PMID 29115856, 24269235, 35991176
- SP1: NTNU Curated; PMID 18769160
- SP7: ExTRI2 (1 up, 1 down); PMID 34764323, 19414075, 30536618, 16410254
- SPIC: ExTRI2 (1 up, 1 down); PMID 32610126
- SPRY2: ExTRI2 (1 up, 1 down); PMID 26026961, 32160544
- SPTA1: ExTRI2; PMID 16732314
- SPTLC1: ExTRI2; PMID 33612070
- SREBF1: ExTRI2 (1 up, 1 down); PMID 20156456, 28123944
- SREBF2: ExTRI2 (1 up, 1 down); PMID 24360166, 35959888
- SRI: ExTRI2; PMID 33930463
- SRXN1: ExTRI2 (1 up, 1 down); PMID 19747488, 20826812, 26026609
- ST6GAL2: ExTRI2; PMID 19768537
- STEAP2: ExTRI2; PMID 25371717
- STK40: ExTRI2; PMID 23233723
- SYNPO: ExTRI2; PMID 31811410
- SYVN1: ExTRI2; PMID 26536657
- TAS2R14: ExTRI2; PMID 17641275
- TAX1BP1: ExTRI2; PMID 37393841
- TCF7L2: ExTRI2; PMID 30245464
- TET1: ExTRI2 (1 up, 1 down); PMID 29938218, 37016382
- TFAP2A: ExTRI2 (0 up, 2 down); PMID 24569592, 23686584
- TFF1: ExTRI2, TRRUST (3 up, 1 down); PMID 17565651, 34058470
- TFPI: ExTRI2 (0 up, 3 down); PMID 19169266, 25303460, 19631649
- TGFBI: ExTRI2 (1 up, 1 down); PMID 20863486, 35267594
- TGFBR1: ExTRI2; PMID 29669252
- TGFBR2: ExTRI2 (2 up, 6 down); PMID 28275800, 28922909, 18053089, 17763417, 34889901
- TGFBR3: ExTRI2; PMID 23322721
- THBD: ExTRI2, TRRUST, TFactS, SIGNOR, DoRothEA_A (2 up, 19 down); PMID 17211835, 22406829, 19333555, 28538400, 24886404, 25039491, 27082844, 19609862 and 2 more
- TICAM1: ExTRI2 (0 up, 2 down); PMID 29375693, 14960149, 19723087
- TIMP3: ExTRI2 (0 up, 2 down); PMID 29467412
- TIMP4 (TIMP metallopeptidase inhibitor 4): ExTRI2; PMID 33995548
- TJP2: ExTRI2; PMID 37761113
- TMBIM6: ExTRI2; PMID 36250966
- TNFRSF10D: ExTRI2; PMID 17257681
- TNFRSF25: ExTRI2 (1 up, 3 down); PMID 25417048, 35063404, 25730901, 26474284
- TNIP2: ExTRI2 (0 up, 4 down); PMID 15297189, 26928365, 35433535
- TOLLIP: ExTRI2 (1 up, 1 down); PMID 35164650, 25620076
- TOP2A: ExTRI2 (0 up, 2 down); PMID 31186688, 36799490
- TP63: ExTRI2 (0 up, 3 down); PMID 24127607, 22020940
- TP73: ExTRI2 (3 up, 3 down); PMID 12648451, 19763917, 18556456, 16953234, 20195489
- TRAF3: ExTRI2, NTNU Curated (0 up, 3 down); PMID 24316970, 18947405, 30226589, 28418082, 33194960, 31923566, 17692804
- TREM2: ExTRI2 (0 up, 2 down); PMID 32626964, 28303091, 28680398
- TRIB1: ExTRI2 (1 up, 3 down); PMID 20018842, 16614379, 35792272
- TRIB3: ExTRI2, TRRUST, TFactS, DoRothEA_A (1 up, 4 down); PMID 12736262, 23637839, 36078052
- TRIM29: ExTRI2; PMID 27535224
- TRIM44: ExTRI2; PMID 34411455
- TSC22D3: ExTRI2 (0 up, 2 down); PMID 33045197, 20106524
- TUG1: ExTRI2 (1 up, 1 down); PMID 31912578, 31930775
- TXNIP: ExTRI2 (1 up, 1 down); PMID 33612104, 30336978
- TYRO3: ExTRI2; PMID 30429374
- UBE2C: ExTRI2 (1 up, 1 down); PMID 29268240
- VDAC3: ExTRI2; PMID 29378599
- VDR: ExTRI2 (1 up, 1 down); PMID 26322890, 20206692
- VHL: ExTRI2; PMID 21168458
- VPREB1: ExTRI2; PMID 11279141
- VPS26A: ExTRI2; PMID 35297035
- WFDC2: ExTRI2; PMID 34054511
- WNT4: ExTRI2; PMID 19732466, 37980502
- WT1: ExTRI2, TRRUST, DoRothEA_A (5 up, 3 down); PMID 11243407, 9572484, 35306537, 23142971, 23437124
- WTAP: ExTRI2; PMID 34329695
- WWOX: ExTRI2 (0 up, 2 down); PMID 25488911, 21115974
- YAP1: ExTRI2 (3 up, 2 down); PMID 33058278, 35210364, 28903400, 28923839
- ZBTB16: ExTRI2; PMID 22684508
- ZBTB7A: ExTRI2; PMID 31271899, 29813070

Targets with no sign in the literature, given a positive sign by the database's default rules (354):
- ERLIN1: ExTRI2; PMID 33385400
- CHD1L: ExTRI2; PMID 34588420
- MICB: ExTRI2; PMID 36754452
- PRDM9 (PR/SET domain 9): ExTRI2; PMID 36005299
- NID1: ExTRI2; PMID 25844669
- RAC3: ExTRI2; PMID 24918060
- SVEP1: ExTRI2; PMID 22265959
- EIF5A: NTNU Curated; PMID 24491565
- LY75: ExTRI2; PMID 25280001
- DNM1L: ExTRI2; PMID 24610934
- CHIAP1: ExTRI2; PMID 12414938
- ALDH1A3: ExTRI2; PMID 36980923
- CYP4F2: ExTRI2; PMID 18235092
- FAIM: ExTRI2; PMID 22719951
- THRIL: ExTRI2; PMID 33979709
- CD79B: ExTRI2; PMID 29891112
- TES: ExTRI2; PMID 31853279
- RARB: ExTRI2; PMID 25628919
- PCGF2: ExTRI2; PMID 15470680
- ATRAID: ExTRI2; PMID 17387583
- RALA: ExTRI2; PMID 19726185
- RRM2: NTNU Curated; PMID 11978967
- PSG6: NTNU Curated; PMID 11673260
- TP53INP1: ExTRI2; PMID 17039268
- NFIL3: ExTRI2; PMID 25280001
- SETD1A: ExTRI2; PMID 37821650
- NCAPG: ExTRI2; PMID 32892947
- ARL6IP5: ExTRI2; PMID 24628733
- MIR95 (microRNA 95): ExTRI2; PMID 29584810
- NPAS2: ExTRI2; PMID 30210560
- SECTM1: ExTRI2; PMID 21749909
- CD19: ExTRI2; PMID 23499737
- USP10 (ubiquitin specific peptidase 10): ExTRI2; PMID 37436447
- GNLY: ExTRI2, TFactS; PMID 12460196
- MIR4525: ExTRI2; PMID 37175530
- EPHB4: ExTRI2; PMID 34539874
- CCS: ExTRI2; PMID 32114412
- RUNX1: ExTRI2; PMID 32664684, 19686049
- EP300: ExTRI2; PMID 19502793
- GPRIN1: ExTRI2; PMID 34805531
- GUCY1A1: ExTRI2; PMID 32374672
- STOM: ExTRI2; PMID 8825639
- MIR216A: ExTRI2; PMID 33786633
- KMT2A: ExTRI2; PMID 28733487
- SELL: ExTRI2; PMID 35625673, 16792588
- TSG101: ExTRI2; PMID 36124865
- BST1: ExTRI2, TRRUST, DoRothEA_A; PMID 9030974
- CD28: ExTRI2, TRRUST; PMID 16365455, 35625673, 20520640, 12896977
- MTA2: ExTRI2; PMID 32816854
- PDAP1: ExTRI2; PMID 12003967
- HDAC4: ExTRI2; PMID 31492495
- CRTAC1: ExTRI2; PMID 31999475
- UBE2L3: ExTRI2; PMID 24091983
- BLCAP: ExTRI2; PMID 29655784
- TMEM14A: ExTRI2; PMID 37839105
- PNOC: ExTRI2; PMID 30665329
- SLC15A4: ExTRI2; PMID 24091983
- BUB3: ExTRI2; PMID 12242018
- P2RY2: ExTRI2, GEREDB; PMID 19734210, 22742194
- PTP4A3: ExTRI2; PMID 36336860
- HDAC11: ExTRI2; PMID 28584078
- MIR744: ExTRI2; PMID 25692136
- KPNA3: ExTRI2; PMID 32320654
- SLC9B2: ExTRI2; PMID 29658079
- IGBP1 (immunoglobulin binding protein 1): ExTRI2; PMID 24357726
- TK1 (thymidine kinase 1): ExTRI2; PMID 35578597
- UBE2V1: ExTRI2; PMID 26887372
- CISD2: ExTRI2; PMID 33062068
- HLA-DQA1: ExTRI2; PMID 8428769
- FGF7: ExTRI2, TRRUST; PMID 9869450
- MS4A2: ExTRI2; PMID 17210719
- TAPBP: ExTRI2, TRRUST; PMID 18694960
- UCP3: ExTRI2; PMID 28214558
- HERC5: ExTRI2; PMID 15331633, 20590663
- BSND: ExTRI2; PMID 29659505
- BAD: NTNU Curated; PMID 20596645
- MZB1: ExTRI2; PMID 35653494
- ADAMDEC1: ExTRI2; PMID 30352365
- HMGB2 (high mobility group box 2): ExTRI2; PMID 30886640
- DAD1 (defender against cell death 1): ExTRI2; PMID 15342391, 10962577
- SEMA6A: ExTRI2; PMID 36358633
- CALM2 (calmodulin 2): ExTRI2; PMID 24042015
- MAF: ExTRI2; PMID 32768707
- ZNF382: ExTRI2; PMID 27110300
- HES5: ExTRI2; PMID 18354251
- EPHA8: ExTRI2; PMID 19843184
- SLC41A2: ExTRI2; PMID 29658079
- TRMT112: ExTRI2; PMID 33385400
- PSMD10: ExTRI2; PMID 32960116
- MKI67: ExTRI2; PMID 36219746, 37044030
- ACTR2: ExTRI2; PMID 33385400
- HDAC1: ExTRI2, TRRUST, TFactS, DoRothEA_A; PMID 23027620, 32528830
- PC: ExTRI2; PMID 11425285
- E2F6: ExTRI2; PMID 31508283
- MIR574: ExTRI2; PMID 32217689
- OAS3 (2'-5'-oligoadenylate synthetase 3): ExTRI2; PMID 32892947
- APOL1: ExTRI2; PMID 25100047
- MIR518D: ExTRI2; PMID 33123597
- NR4A3: ExTRI2, HTRI; PMID 20018891, 16339277
- HMBOX1: ExTRI2; PMID 35222701
- PMVK: ExTRI2; PMID 28208713
- S1PR3: ExTRI2; PMID 34661148
- TLR6: ExTRI2; PMID 22207688, 20520640
- SKA2: ExTRI2; PMID 30906829
- VAV2: ExTRI2; PMID 27926862
- IFNL4: ExTRI2; PMID 26684959
- FBN1: ExTRI2; PMID 25844669
- IL4I1: ExTRI2; PMID 30419821
- TUSC3: ExTRI2; PMID 26871953
- CTDSP1: ExTRI2; PMID 10967134
- CA2: ExTRI2; PMID 26506913
- ANO1: ExTRI2; PMID 25770012
- MIR1286: ExTRI2; PMID 24418602
- JAK2: ExTRI2; PMID 22836752
- TXNRD1: ExTRI2; PMID 17514770
- MIR4287: ExTRI2; PMID 29806389
- AUH: ExTRI2; PMID 25280001
- MIPEP: ExTRI2; PMID 10783257
- CEACAM3: ExTRI2; PMID 17687334, 26566868
- ROBO1: ExTRI2; PMID 22772332, 26019213, 25947198
- TLX2: ExTRI2; PMID 28813704
- PSMB10: ExTRI2, TRRUST; PMID 18694960
- TXNDC12: ExTRI2; PMID 17333165
- CRIM1: ExTRI2; PMID 32697067
- RAB23: ExTRI2; PMID 32096149
- MCU: ExTRI2; PMID 37163369
- FN3K: ExTRI2; PMID 16037310
- GJB1: ExTRI2; PMID 1322820
- TP53BP2: ExTRI2; PMID 22719951
- FADS2: ExTRI2; PMID 36358633
- VAV3: ExTRI2; PMID 27926862
- RGN: ExTRI2; PMID 25394676
- ATXN7 (ataxin 7): ExTRI2; PMID 38216551
- GRIA2: ExTRI2; PMID 32488348
- SLC1A5: ExTRI2; PMID 36176909
- MIR502: ExTRI2; PMID 24418602
- IL12RB1: ExTRI2; PMID 25919455
- MIR130B: ExTRI2; PMID 27391066
- MR1: NTNU Curated; PMID 15494508
- BTF3P11: ExTRI2; PMID 19728335
- SATB1: ExTRI2; PMID 31001272
- AGR2: ExTRI2; PMID 33059262, 17333165
- CHEK1 (checkpoint kinase 1): ExTRI2; PMID 23764397
- USP50: ExTRI2; PMID 34976224
- RHOH: ExTRI2; PMID 11861406
- LINC00092: ExTRI2; PMID 33126385
- SIRT2: ExTRI2; PMID 16211212
- MAP2K3 (mitogen-activated protein kinase kinase 3): ExTRI2; PMID 20223820
- RIPK4: ExTRI2; PMID 19818768
- TRPV6: ExTRI2; PMID 34778726
- TCL1A: ExTRI2; PMID 16835233, 20590663
- GSTM1 (glutathione S-transferase mu 1): ExTRI2; PMID 36303295
- PTPN13: ExTRI2, TRRUST, DoRothEA_A; PMID 11696979, 16306044, 21176871, 20590663
- LOXL1: ExTRI2; PMID 30461130
- MIR136: ExTRI2; PMID 26329426
- ABCB7 (ATP binding cassette subfamily B member 7): ExTRI2; PMID 7715387
- OPRL1: ExTRI2; PMID 30665329
- RENBP: ExTRI2; PMID 32413483
- FN3KRP: ExTRI2; PMID 16037310
- E2F7: ExTRI2; PMID 20003503
- ONECUT1: ExTRI2; PMID 37941991
- DSC3: ExTRI2; PMID 23652796
- NF2: ExTRI2; PMID 26840621
- IL13RA2: ExTRI2; PMID 29415988
- ALDH3A1 (aldehyde dehydrogenase 3 family member A1): ExTRI2; PMID 10591537
- TRAPPC9: ExTRI2; PMID 15951441
- S1PR5: ExTRI2; PMID 32606966
- LIFR: ExTRI2; PMID 20511707
- RMDN3: ExTRI2; PMID 32518680
- FIRRE (firre intergenic repeating RNA element): ExTRI2; PMID 28993514
- LCN1: ExTRI2; PMID 9427546
- CAB39: ExTRI2; PMID 28208713
- MIR200B (microRNA 200b): ExTRI2; PMID 26433127, 36499626
- RHBDF2: ExTRI2; PMID 33335915
- SETD4: ExTRI2; PMID 31376731
- FAP: ExTRI2; PMID 34035230
- XCL1: ExTRI2; PMID 35792753
- BUB1B: ExTRI2; PMID 23764397
- CALM1 (calmodulin 1): ExTRI2; PMID 32114412
- IGF2BP2: ExTRI2, TRRUST; PMID 17426251
- TCF7: ExTRI2; PMID 35792753
- CCL26: ExTRI2; PMID 35537355
- HAX1: ExTRI2, TRRUST; PMID 19679660
- RAN: ExTRI2; PMID 37392675
- BCAT1: ExTRI2; PMID 23764397
- TSSK4: ExTRI2; PMID 34645797
- TFDP1: ExTRI2; PMID 34658787, 37278925, 33093650
- DGKK: ExTRI2; PMID 36959535
- ZFAND2A: ExTRI2; PMID 19747488
- CD2: ExTRI2; PMID 11046028
- CBS: ExTRI2; PMID 36711154
- SPECC1: ExTRI2; PMID 34858407
- MCM8 (minichromosome maintenance 8 homologous recombination repair factor): ExTRI2; PMID 34131285
- ACKR1: ExTRI2; PMID 37153544
- TET2: ExTRI2; PMID 35256775
- CYP27B1: ExTRI2, TRRUST, DoRothEA_A; PMID 19928584, 19275551
- MIR2467: ExTRI2; PMID 24418602
- FZD8: ExTRI2; PMID 28276104
- SLC11A2: ExTRI2; PMID 22666436, 17262811
- RGS12: ExTRI2; PMID 32512384
- HPGDS: ExTRI2; PMID 16704919
- KEAP1 (kelch like ECH associated protein 1): ExTRI2; PMID 32768707
- CDK8: ExTRI2; PMID 31945608
- DIABLO: ExTRI2; PMID 30016782
- SLC25A37: ExTRI2; PMID 29658079
- MIR146B: ExTRI2; PMID 25598707
- DACH1 (dachshund family transcription factor 1): ExTRI2; PMID 27110300
- ACO2: ExTRI2; PMID 28400269
- GPR33: ExTRI2; PMID 20399748
- TSR2: ExTRI2; PMID 21790011
- MIR449C: ExTRI2; PMID 24418602
- THBS2: ExTRI2; PMID 9249061
- TGFB3: ExTRI2; PMID 34117361
- PCDHAC2: ExTRI2; PMID 31083674
- DROSHA: ExTRI2; PMID 20433755
- CTSG: ExTRI2; PMID 32813288
- SKP1: ExTRI2; PMID 36592647
- IGKV2D-29: ExTRI2; PMID 17082635
- BMAL2 (basic helix-loop-helix ARNT like 2): ExTRI2; PMID 30210560
- CUL4B: ExTRI2; PMID 29377600
- GSK3A: ExTRI2, TRRUST; PMID 11579131, 23547054
- LHX2 (LIM homeobox 2): ExTRI2; PMID 26952977
- NFE2L3: ExTRI2; PMID 31693889
- TBL1XR1: ExTRI2; PMID 29891112, 31876003
- UBE2N: ExTRI2; PMID 25503582
- IFNL2: ExTRI2; PMID 36189352
- MFN2: ExTRI2; PMID 29880838, 24610934
- GNB4: ExTRI2; PMID 37016382
- EPHX2: ExTRI2; PMID 29295935, 12466973
- ZNF687: ExTRI2; PMID 36372390
- FDFT1: ExTRI2; PMID 36358633
- DCLK1 (doublecortin like kinase 1): NTNU Curated; PMID 18230685
- MAP3K3: ExTRI2; PMID 30628663, 22214923, 31182739
- TMED7: ExTRI2; PMID 24357726
- SPARC: ExTRI2; PMID 27216153
- PPP2R1A: ExTRI2; PMID 21889517, 23555712
- HMGCS1: ExTRI2; PMID 34626855
- EPS8: ExTRI2; PMID 31497346
- IL26 (interleukin 26): ExTRI2; PMID 29780024
- C1QTNF3 (C1q and TNF related 3): ExTRI2; PMID 35196182
- AEBP1: ExTRI2; PMID 37346046
- STARD10: ExTRI2; PMID 35959888
- IDH3A: ExTRI2; PMID 28400269
- PAX5: ExTRI2; PMID 22544702
- IQGAP2: ExTRI2; PMID 27401546
- PDYN: ExTRI2; PMID 7968369
- CRTC2: ExTRI2; PMID 36445360
- PLK4 (polo like kinase 4): ExTRI2; PMID 23974100
- VMP1: ExTRI2; PMID 35903524
- DLK1: ExTRI2; PMID 25893293
- ATF1: ExTRI2; PMID 24763556
- ITGAX: NTNU Curated; PMID 7678251
- MIR219A1: ExTRI2; PMID 24418602
- CYP17A1: ExTRI2; PMID 15024051
- CCNG2: ExTRI2; PMID 25359525, 16497877
- PWAR1: ExTRI2; PMID 21169414
- CNKSR1: ExTRI2; PMID 20383191
- TXNDC5 (thioredoxin domain containing 5): ExTRI2; PMID 28603283
- PELP1: ExTRI2; PMID 34774800
- CS: ExTRI2; PMID 21984552
- CLDN18 (claudin 18): ExTRI2; PMID 20554518
- HDAC3 (histone deacetylase 3): ExTRI2; PMID 27371876
- USP13: ExTRI2; PMID 32228251
- ITPKC: ExTRI2; PMID 31083674
- RPS6KB1 (ribosomal protein S6 kinase B1): ExTRI2; PMID 21799944
- FABP3: ExTRI2; PMID 36358633
- PRKCB: ExTRI2; PMID 28115366
- SUCLA2: ExTRI2; PMID 28400269
- LIMK2: ExTRI2; PMID 31695759
- PDIK1L (PDLIM1 interacting kinase 1 like): ExTRI2; PMID 29085386
- FBXO10: ExTRI2; PMID 21252908
- AURKA: ExTRI2; PMID 23764397
- VOPP1: ExTRI2; PMID 19890957, 23243056
- PLK2: ExTRI2; PMID 36646704, 31902745
- CAMK2G: ExTRI2; PMID 33369192
- IGHD: ExTRI2; PMID 16799696, 22294636, 10931834
- CDKN3 (cyclin dependent kinase inhibitor 3): ExTRI2; PMID 19728335
- PGLYRP3: ExTRI2; PMID 21176858
- LIPC: ExTRI2; PMID 35252551
- MIR3200: ExTRI2; PMID 24418602
- POLK: ExTRI2; PMID 16218959
- PIEZO1: ExTRI2; PMID 37891953, 37983931
- COL6A1 (collagen type VI alpha 1 chain): ExTRI2; PMID 33609307
- FERMT2: ExTRI2; PMID 32194307
- IL16: ExTRI2; PMID 16924235
- SERPINB4: ExTRI2; PMID 36791109
- RRAD: ExTRI2; PMID 30391675, 30419821
- KIF15: ExTRI2; PMID 33011740
- SLC6A4: ExTRI2; PMID 10673778, 9326263
- TRIM59: ExTRI2; PMID 30932261
- SETD6: ExTRI2; PMID 32228251
- RAB27A: ExTRI2; PMID 27556511
- NR1H2 (nuclear receptor subfamily 1 group H member 2): ExTRI2; PMID 10675617
- PADI1 (peptidyl arginine deiminase 1): ExTRI2, HTRI; PMID 20596086
- S100G: NTNU Curated; PMID 17825480
- PSME2: ExTRI2; PMID 15944286
- MIR4454: ExTRI2; PMID 24418602
- VAV1: ExTRI2; PMID 27926862
- UBC (ubiquitin C): ExTRI2; PMID 8917096
- GRM5: ExTRI2; PMID 12783878
- GJB6: ExTRI2; PMID 19047647
- IGFBP1: ExTRI2; PMID 27315566
- PIK3R2: ExTRI2; PMID 27182285
- HSP90AB1: ExTRI2; PMID 29254296
- PABPC1: ExTRI2; PMID 29254296
- PPP1R15A: ExTRI2; PMID 16497877
- MSH6: ExTRI2; PMID 11746986
- H19: ExTRI2; PMID 33979709, 36463340, 33093650
- ERCC1: ExTRI2; PMID 36799490
- IFNGR2 (interferon gamma receptor 2): ExTRI2; PMID 16888033
- CD24: ExTRI2; PMID 23300877, 30726934, 36138855
- PDCD11 (programmed cell death 11): ExTRI2; PMID 31056253
- PSMB4 (proteasome 20S subunit beta 4): ExTRI2; PMID 26439929
- ARID2: ExTRI2; PMID 33090288
- DCK: ExTRI2; PMID 30158986
- WNT16: ExTRI2; PMID 32034308
- TIPARP: ExTRI2; PMID 25828101
- XIST: ExTRI2; PMID 32947021
- NOXO1 (NADPH oxidase organizer 1): ExTRI2; PMID 30700829
- CAMK2D: ExTRI2; PMID 23616565
- EFNA5: ExTRI2; PMID 26777211
- RAPSN: ExTRI2, NTNU Curated; PMID 20720118
- DPYSL3: ExTRI2; PMID 29601651
- ERAP1: ExTRI2, TRRUST; PMID 20103633
- JAG2: ExTRI2; PMID 10662552, 23690290
- GZMA: ExTRI2; PMID 12700414
- PHOX2B: ExTRI2; PMID 25882494
- CDCA7: ExTRI2; PMID 34339079
- ING2: ExTRI2; PMID 19437536
- KIFBP: NTNU Curated; PMID 18727915
- FSTL3: ExTRI2; PMID 17395406
- CREM: ExTRI2; PMID 12706857
- KRT35: ExTRI2; PMID 18021261
- SLC2A5: ExTRI2; PMID 18466468
- C5: ExTRI2; PMID 20502630
- GCG: ExTRI2; PMID 32771559
- HMGA1: ExTRI2; PMID 25572145
- MIR526B: ExTRI2; PMID 25733698
- RAP2B: ExTRI2; PMID 20719111
- DVL1: ExTRI2; PMID 30041403
- ASIC1: ExTRI2; PMID 32783140
- GOT2: ExTRI2; PMID 29666362
- BAG1: ExTRI2; PMID 11861406
- GPC4: ExTRI2; PMID 37492748
- LINC-PINT (long independently transcribed non-coding RNA, p53 induced transcript): ExTRI2; PMID 34405442
- AMOTL1: ExTRI2; PMID 23793505
- FHL3 (four and a half LIM domains 3): ExTRI2; PMID 25659096
- SLC24A1: ExTRI2; PMID 28813704
- BCR: ExTRI2; PMID 10811867
- MIR2909: ExTRI2; PMID 30807577
- DBI: ExTRI2; PMID 20345851
- USF1: ExTRI2; PMID 19686049
- TEK: ExTRI2; PMID 17053836, 22302838
- JMJD8: ExTRI2; PMID 31152315
